# Omburtamab (USAN/INN)
KEGG drug D11515

## Properties
Formula: C6418H9840N1698O2016S50
Exact mass: 144554.5694
Mol weight: 144644.31
Type: Peptide Monoclonal antibody
Sequence: (Heavy chain) QVQLQQSGAE LVKPGASVKL SCKASGYTFT NYDINWVRQR PEQGLEWIGW IFPGDGSTQY NEKFKGKATL TTDTSSSTAY MQLSRLTSED SAVYFCARQT TATWFAYWGQ GTLVTVSAAK TTPPSVYPLA PGSAAQTNSM VTLGCLVKGY FPEPVTVTWN SGSLSSGVHT FPAVLQSDLY TLSSSVTVPS STWPSETVTC NVAHPASSTK VDKKIVPRDC GCKPCICTVP EVSSVFIFPP KPKDVLTITL TPKVTCVVVD ISKDDPEVQF SWFVDDVEVH TAQTQPREEQ FNSTFRSVSE LPIMHQDWLN GKEFKCRVNS AAFPAPIEKT ISKTKGRPKA PQVYTIPPPK EQMAKDKVSL TCMITDFFPE DITVEWQWNG QPAENYKNTQ PIMDTDGSYF VYSKLNVQKS NWEAGNTFTC SVLHEGLHNH HTEKSLSHSP GK (Light chain) DIVMTQSPAT LSVTPGDRVS LSCRASQSIS DYLHWYQQKS HESPRLLIKY ASQSISGIPS RFSGSGSGSD FTLSINSVEP EDVGVYYCQN GHSFPLTFGA GTKLELKRAD AAPTVSIFPP SSEQLTSGGA SVVCFLNNFY PKDINVKWKI DGSERQNGVL NSWTDQDSKD STYSMSSTLT LTKDEYERHN SYTCEATHKT STSPIVKSFN RNEC (Disulfide bridge: H22-H96, H145-H200, H220-L214, H222-H'222, H225-H'225, H227-H'227, H256-H316, H362-H420, H'22-H'96, H'145-H'200, H'220-L'214, H'256-H'316, H'362-H'420, L23-L88, L134-L194, L'23-L'88, L'134-L'194)

## Efficacy
Antineoplastic, Anti-CD276 antibody

## Targets
CD276

## Pathways of the targets
Cell adhesion molecules (hsa04514)

## Classification
Target-based classification of drugs > Cell surface molecules and ligands > Other cell surface molecules > CD molecules > CD276

## Cross-references
CAS: 1895083-75-6
PubChem: 384585491
